Automatic matches of the figure's words to Homo sapiens gene names (unchecked): ANGPT1, ANGPT2, ANGPT4, AREG, BDNF, CSF1, EFNA1, EFNA2, EFNA3, EFNA4, EFNA5, EGF, EREG, FGF1, FGF10, FGF16, FGF17, FGF18, FGF19, FGF2, FGF20, FGF21, FGF22, FGF23, FGF3, FGF4, FGF5, FGF6, FGF7, FGF8, FGF9, FLT3LG, HGF, IGF1, IGF2, INS, KITLG, NGF, NTF3, NTF4, PDGFA, PDGFB, PDGFC, PDGFD, PGF, TGFA, VEGFA, VEGFB, VEGFC, VEGFD, PIK3CA, PIK3CB, PIK3CD, PIK3CG, PIK3R3, PIK3R4, PIK3R5, PIK3R6, PIK3R1, PIK3R2, FOXO1, FOXO3, FOXO4, FOXO6, AKT1, AKT2, AKT3

Caption: An Overview of PI3K/AKT/FOXO signalling pathway
Paper: FOXO1 in cancer: context-dependent roles, microRNA regulation, and therapeutic opportunities. Irene Chien Chien Ngu, et al. Discov Oncol. 2026 Dec;17(NA). PMC13237409, F2
Pathway figure: FOXO1 in cancer: context-dependent roles, microRNA regulation, and therapeutic opportunities
